Pathway figure: Physiological and Pathophysiological Roles of Metabolic Pathways for NET Formation and Other Neutrophil Functions
Paper: Physiological and Pathophysiological Roles of Metabolic Pathways for NET Formation and Other Neutrophil Functions. Darko Stojkov, et al. Front Immunol. 2022;13:826515. PMC8889909, F5

Caption: Metabolism of fatty acids. Fatty acids are oxidized to form acetyl-Co A, which is then converted to citrate by the activity of citrate synthase. Acetyl-Co A can be also produced by the mitochondrial matrix and further oxidized in the TCA cycle. Through FAS, the TCA cycle intermediate citrate can be converted to free fatty acids (FFA), which can then be transported from the extracellular environment via the FAO pathway to produce acetyl-Co A, fueling the TCA cycle to produce significantly more energy in the form of ATP.
